Pathway figure: Fine Tuning of the Lactate and Diacetyl Production through Promoter Engineering in Lactococcus lactis
Paper: Fine Tuning of the Lactate and Diacetyl Production through Promoter Engineering in Lactococcus lactis . Tingting Guo, et al. PLoS One. 2012;7(4):e36296. PMC3338672, F1

Caption: PEP, phosphoenolpyruvate; LDH, lactate dehydrogenase; ALS, α-acetolactate synthase; ALDB, acetolactate decarboxylase; PDH, pyruvate dehydrogenase; DR, diacetyl reductase; PFL, pyruvate formate lyase; NoxE, H2O-forming NADH oxidase.
